Glycan: (Gal)2 (GlcNAc)4 (LFuc)1 (Man)3 (Neu5Ac)2 (S)1
KEGG glycan G03751

[Properties]
Mass: 2450.2
Composition: (Gal)2 (GlcNAc)4 (LFuc)1 (Man)3 (Neu5Ac)2 (S)1

[Cross-references]
CCSD
GlyTouCan: G76713YY
JCGGDB: JCGG-STR010424
